Pathway figure: Glutathione antioxidant system and methylmercury-induced neurotoxicity: an intriguing interplay
Paper: Glutathione antioxidant system and methylmercury-induced neurotoxicity: an intriguing interplay. Marcelo Farina, et al. Biochim Biophys Acta Gen Subj. ;1863(12):129285-129285. PMC6635095, F1
Candidate Mus musculus genes, from OCR of the figure and alias matching: Gsr, gs, Gs

Caption: A) Glutathione synthesis - The tripeptide glutathione is synthesized in two ATP-consuming reactions. Event (a) represents the condensation of cysteine and glutamate to form the dipeptide γ-glutamylcysteine in a reaction catalyzed by glutamate cysteine ligase. Event (b) represents the addition of glycine to form the tripeptide in a reaction catalyzed by GSH synthetase. B) GSH-GSSG redox cycling - Glutathione peroxidases catalyze the reduction of H2O2 and organic peroxides at the expenses of electrons from GSH (event a). The oxidized glutathione generated by the GPx-catalyzed reaction can be reduced by glutathione reductase (event b), which uses NADPH generated mainly by the oxidative phase of the pentose phosphate pathway (event c). C) GSH complexation with xenobiotics - The conjugation of glutathione with diverse xenobiotics is catalyzed by glutathione-S-transferases (event a), forming a xenobiotic-GSH conjugate that can be exported from the intra- to the extracellular environment via multidrug resistance-associated proteins (event b). D) Thiol oxidation - The formation of protein disulfides can occur via either the oxidation of two protein thiols (from a single or different proteins, events a and b, respectively) or when a single sulfhydryl protein forms a disulfide with GSH via glutathionylation, forming a mixed disulfide (event c). E) Glutaredoxins - Glutaredoxins use electrons from glutathione to reduce oxidized target proteins, restoring the reduced state in cysteine(s) from proteins (event a) or from a mixed disulfide (event b).GSH (reduced glutathione = γ-l-glutamyl-l-cysteinylglycine); GSSG (oxidized glutathione); Glu (glutamate); Cys (cysteine); γGluCys (dipeptide γ-glutamylcysteine); GCL (glutamate cysteine ligase); GS (GSH synthetase); GPx (glutathione peroxidase); GR (glutathione reductase); GSTs (glutethione-S-transferases); RX (xenobiotic); ROOH (peroxide = hydrogen or organic peroxide); Grx (glutaredoxin).
